Reaction: 3',4'-Dihydrorhodovibrin (MNXM6766) = 3,4-Dihydroanhydrorhodovibrin (MNXM6771) + H2O (WATER)
Mass and charge balanced.
Compounds:
- 3',4'-Dihydrorhodovibrin (MNXM6766; chebi:80153), C41H62O2, charge 0, SMILES COC(C)(C)CCC/C(C)=C/C=C/C(C)=C/C=C/C(C)=C/C=C/C=C(C)/C=C/C=C(C)/C=C/C=C(\C)CCCC(C)(C)O
- 3,4-Dihydroanhydrorhodovibrin (MNXM6771; chebi:80152), C41H60O, charge 0, SMILES COC(C)(C)CCC/C(C)=C/C=C/C(C)=C/C=C/C(C)=C/C=C/C=C(C)/C=C/C=C(C)/C=C/C=C(\C)CCC=C(C)C
- H2O (WATER; mnx:WATER), H2O, charge 0, SMILES [H]O[H]

The same reaction in each source database:
- KEGG: 3,4-Dihydroanhydrorhodovibrin + H2O <=> 3',4'-Dihydrorhodovibrin
- ModelSEED: H2O + 3,4-Dihydroanhydrorhodovibrin = 3',4'-Dihydrorhodovibrin

Names: lycopene hydro-lyase (1-hydroxy-1,2-dihydrolycopene-forming); R07528; carotenoid 1,2-hydratase
EC numbers: 4.2.1.131 (carotenoid 1,2-hydratase)
Source identifiers: KEGG R07528, ModelSEED rxn07359
MetaNetX MNXR111149
